D-allose degradation

3 reactions in ModelSEED biochemistry, ordered through shared intermediates.

1. ATP:D-allose 6-phosphotransferase (rxn02552): ATP + D-Allose <=> ADP + H+ + D-Allose 6-phosphate. EC 2.7.1.55; dG'0 0.5 +/- 0.5 kcal/mol (eQuilibrator)
2. D-allose-6-phosphate aldose-ketose-isomerase (rxn08113): D-Allose 6-phosphate <=> Allulose 6-phosphate. EC 5.3.1.-; dG'0 -0.5 +/- 0.1 kcal/mol (eQuilibrator)
3. D-allulose-6-phosphate 3-epimerase (rxn15899): Allulose 6-phosphate <=> beta-D-Fructose 6-phosphate. EC 5.1.3.-; dG'0 -1.1 +/- 0.2 kcal/mol (eQuilibrator)

Classes: Sugar Degradation; Carbohydrate Degradation; Degradation/Utilization/Assimilation